2,4,5,2',5'-pentachlorobiphenyl (part 10 of 17)
Mus musculus, Comparative Toxicogenomics Database, MeSH C009828

- [2,4,4'-trichlorobiphenyl co-treated with 2,5,2',5'-tetrachlorobiphenyl co-treated with 2,4,5,2',5'-pentachlorobiphenyl co-treated with 2,2',3',4,4',5-hexachlorobiphenyl co-treated with 2,4,5,2',4',5'-hexachlorobiphenyl co-treated with PCB 180] results in decreased expression of MYO1H mRNA (PMID 25510870)
- [2,4,4'-trichlorobiphenyl co-treated with 2,5,2',5'-tetrachlorobiphenyl co-treated with 2,4,5,2',5'-pentachlorobiphenyl co-treated with 2,2',3',4,4',5-hexachlorobiphenyl co-treated with 2,4,5,2',4',5'-hexachlorobiphenyl co-treated with PCB 180] results in decreased expression of MYRFL mRNA (PMID 25510870)
- [2,4,4'-trichlorobiphenyl co-treated with 2,5,2',5'-tetrachlorobiphenyl co-treated with 2,4,5,2',5'-pentachlorobiphenyl co-treated with 2,2',3',4,4',5-hexachlorobiphenyl co-treated with 2,4,5,2',4',5'-hexachlorobiphenyl co-treated with PCB 180] results in increased expression of MYT1 mRNA (PMID 25510870)
- [2,4,4'-trichlorobiphenyl co-treated with 2,5,2',5'-tetrachlorobiphenyl co-treated with 2,4,5,2',5'-pentachlorobiphenyl co-treated with 2,2',3',4,4',5-hexachlorobiphenyl co-treated with 2,4,5,2',4',5'-hexachlorobiphenyl co-treated with PCB 180] results in decreased expression of N4BP1 mRNA (PMID 25510870)
- [2,4,4'-trichlorobiphenyl co-treated with 2,5,2',5'-tetrachlorobiphenyl co-treated with 2,4,5,2',5'-pentachlorobiphenyl co-treated with 2,2',3',4,4',5-hexachlorobiphenyl co-treated with 2,4,5,2',4',5'-hexachlorobiphenyl co-treated with PCB 180] results in decreased expression of NAB2 mRNA (PMID 25510870)
- [2,4,4'-trichlorobiphenyl co-treated with 2,5,2',5'-tetrachlorobiphenyl co-treated with 2,4,5,2',5'-pentachlorobiphenyl co-treated with 2,2',3',4,4',5-hexachlorobiphenyl co-treated with 2,4,5,2',4',5'-hexachlorobiphenyl co-treated with PCB 180] results in increased expression of NABP1 mRNA (PMID 25510870)
- [2,4,4'-trichlorobiphenyl co-treated with 2,5,2',5'-tetrachlorobiphenyl co-treated with 2,4,5,2',5'-pentachlorobiphenyl co-treated with 2,2',3',4,4',5-hexachlorobiphenyl co-treated with 2,4,5,2',4',5'-hexachlorobiphenyl co-treated with PCB 180] results in decreased expression of NAGS mRNA (PMID 25510870)
- [2,4,4'-trichlorobiphenyl co-treated with 2,5,2',5'-tetrachlorobiphenyl co-treated with 2,4,5,2',5'-pentachlorobiphenyl co-treated with 2,2',3',4,4',5-hexachlorobiphenyl co-treated with 2,4,5,2',4',5'-hexachlorobiphenyl co-treated with PCB 180] results in decreased expression of NALCN mRNA (PMID 25510870)
- [2,4,4'-trichlorobiphenyl co-treated with 2,5,2',5'-tetrachlorobiphenyl co-treated with 2,4,5,2',5'-pentachlorobiphenyl co-treated with 2,2',3',4,4',5-hexachlorobiphenyl co-treated with 2,4,5,2',4',5'-hexachlorobiphenyl co-treated with PCB 180] results in decreased expression of NALF2 mRNA (PMID 25510870)
- [2,4,4'-trichlorobiphenyl co-treated with 2,5,2',5'-tetrachlorobiphenyl co-treated with 2,4,5,2',5'-pentachlorobiphenyl co-treated with 2,2',3',4,4',5-hexachlorobiphenyl co-treated with 2,4,5,2',4',5'-hexachlorobiphenyl co-treated with PCB 180] results in increased expression of NANOS2 mRNA (PMID 25510870)
- [2,4,4'-trichlorobiphenyl co-treated with 2,5,2',5'-tetrachlorobiphenyl co-treated with 2,4,5,2',5'-pentachlorobiphenyl co-treated with 2,2',3',4,4',5-hexachlorobiphenyl co-treated with 2,4,5,2',4',5'-hexachlorobiphenyl co-treated with PCB 180] results in decreased expression of NAP1L5 mRNA (PMID 25510870)
- [2,4,4'-trichlorobiphenyl co-treated with 2,5,2',5'-tetrachlorobiphenyl co-treated with 2,4,5,2',5'-pentachlorobiphenyl co-treated with 2,2',3',4,4',5-hexachlorobiphenyl co-treated with 2,4,5,2',4',5'-hexachlorobiphenyl co-treated with PCB 180] results in increased expression of NASP mRNA (PMID 25510870)
- [2,4,4'-trichlorobiphenyl co-treated with 2,5,2',5'-tetrachlorobiphenyl co-treated with 2,4,5,2',5'-pentachlorobiphenyl co-treated with 2,2',3',4,4',5-hexachlorobiphenyl co-treated with 2,4,5,2',4',5'-hexachlorobiphenyl co-treated with PCB 180] results in decreased expression of NAT8 mRNA (PMID 25510870)
- [2,4,4'-trichlorobiphenyl co-treated with 2,5,2',5'-tetrachlorobiphenyl co-treated with 2,4,5,2',5'-pentachlorobiphenyl co-treated with 2,2',3',4,4',5-hexachlorobiphenyl co-treated with 2,4,5,2',4',5'-hexachlorobiphenyl co-treated with PCB 180] results in decreased expression of NAT8F2 mRNA (PMID 25510870)
- [2,4,4'-trichlorobiphenyl co-treated with 2,5,2',5'-tetrachlorobiphenyl co-treated with 2,4,5,2',5'-pentachlorobiphenyl co-treated with 2,2',3',4,4',5-hexachlorobiphenyl co-treated with 2,4,5,2',4',5'-hexachlorobiphenyl co-treated with PCB 180] results in increased expression of NAV2 mRNA (PMID 25510870)
- [2,4,4'-trichlorobiphenyl co-treated with 2,5,2',5'-tetrachlorobiphenyl co-treated with 2,4,5,2',5'-pentachlorobiphenyl co-treated with 2,2',3',4,4',5-hexachlorobiphenyl co-treated with 2,4,5,2',4',5'-hexachlorobiphenyl co-treated with PCB 180] results in increased expression of NCAPD2 mRNA (PMID 25510870)
- [2,4,4'-trichlorobiphenyl co-treated with 2,5,2',5'-tetrachlorobiphenyl co-treated with 2,4,5,2',5'-pentachlorobiphenyl co-treated with 2,2',3',4,4',5-hexachlorobiphenyl co-treated with 2,4,5,2',4',5'-hexachlorobiphenyl co-treated with PCB 180] results in increased expression of NCAPG mRNA (PMID 25510870)
- [2,4,4'-trichlorobiphenyl co-treated with 2,5,2',5'-tetrachlorobiphenyl co-treated with 2,4,5,2',5'-pentachlorobiphenyl co-treated with 2,2',3',4,4',5-hexachlorobiphenyl co-treated with 2,4,5,2',4',5'-hexachlorobiphenyl co-treated with PCB 180] results in increased expression of NCAPG2 mRNA (PMID 25510870)
- [2,4,4'-trichlorobiphenyl co-treated with 2,5,2',5'-tetrachlorobiphenyl co-treated with 2,4,5,2',5'-pentachlorobiphenyl co-treated with 2,2',3',4,4',5-hexachlorobiphenyl co-treated with 2,4,5,2',4',5'-hexachlorobiphenyl co-treated with PCB 180] results in increased expression of NCAPH mRNA (PMID 25510870)
- [2,4,4'-trichlorobiphenyl co-treated with 2,5,2',5'-tetrachlorobiphenyl co-treated with 2,4,5,2',5'-pentachlorobiphenyl co-treated with 2,2',3',4,4',5-hexachlorobiphenyl co-treated with 2,4,5,2',4',5'-hexachlorobiphenyl co-treated with PCB 180] results in decreased expression of NDUFA2 mRNA (PMID 25510870)
- [2,4,4'-trichlorobiphenyl co-treated with 2,5,2',5'-tetrachlorobiphenyl co-treated with 2,4,5,2',5'-pentachlorobiphenyl co-treated with 2,2',3',4,4',5-hexachlorobiphenyl co-treated with 2,4,5,2',4',5'-hexachlorobiphenyl co-treated with PCB 180] results in decreased expression of NDUFA7 mRNA (PMID 25510870)
- [2,4,4'-trichlorobiphenyl co-treated with 2,5,2',5'-tetrachlorobiphenyl co-treated with 2,4,5,2',5'-pentachlorobiphenyl co-treated with 2,2',3',4,4',5-hexachlorobiphenyl co-treated with 2,4,5,2',4',5'-hexachlorobiphenyl co-treated with PCB 180] results in decreased expression of NDUFV3 mRNA (PMID 25510870)
- [2,4,4'-trichlorobiphenyl co-treated with 2,5,2',5'-tetrachlorobiphenyl co-treated with 2,4,5,2',5'-pentachlorobiphenyl co-treated with 2,2',3',4,4',5-hexachlorobiphenyl co-treated with 2,4,5,2',4',5'-hexachlorobiphenyl co-treated with PCB 180] results in decreased expression of NECAB1 mRNA (PMID 25510870)
- [2,4,4'-trichlorobiphenyl co-treated with 2,5,2',5'-tetrachlorobiphenyl co-treated with 2,4,5,2',5'-pentachlorobiphenyl co-treated with 2,2',3',4,4',5-hexachlorobiphenyl co-treated with 2,4,5,2',4',5'-hexachlorobiphenyl co-treated with PCB 180] results in decreased expression of NECAB2 mRNA (PMID 25510870)
- [2,4,4'-trichlorobiphenyl co-treated with 2,5,2',5'-tetrachlorobiphenyl co-treated with 2,4,5,2',5'-pentachlorobiphenyl co-treated with 2,2',3',4,4',5-hexachlorobiphenyl co-treated with 2,4,5,2',4',5'-hexachlorobiphenyl co-treated with PCB 180] results in decreased expression of NECTIN4 mRNA (PMID 25510870)
- [2,4,4'-trichlorobiphenyl co-treated with 2,5,2',5'-tetrachlorobiphenyl co-treated with 2,4,5,2',5'-pentachlorobiphenyl co-treated with 2,2',3',4,4',5-hexachlorobiphenyl co-treated with 2,4,5,2',4',5'-hexachlorobiphenyl co-treated with PCB 180] results in increased expression of NEDD4L mRNA (PMID 25510870)
- [2,4,4'-trichlorobiphenyl co-treated with 2,5,2',5'-tetrachlorobiphenyl co-treated with 2,4,5,2',5'-pentachlorobiphenyl co-treated with 2,2',3',4,4',5-hexachlorobiphenyl co-treated with 2,4,5,2',4',5'-hexachlorobiphenyl co-treated with PCB 180] results in decreased expression of NEFH mRNA (PMID 25510870)
- [2,4,4'-trichlorobiphenyl co-treated with 2,5,2',5'-tetrachlorobiphenyl co-treated with 2,4,5,2',5'-pentachlorobiphenyl co-treated with 2,2',3',4,4',5-hexachlorobiphenyl co-treated with 2,4,5,2',4',5'-hexachlorobiphenyl co-treated with PCB 180] results in decreased expression of NEFL mRNA (PMID 25510870)
- [2,4,4'-trichlorobiphenyl co-treated with 2,5,2',5'-tetrachlorobiphenyl co-treated with 2,4,5,2',5'-pentachlorobiphenyl co-treated with 2,2',3',4,4',5-hexachlorobiphenyl co-treated with 2,4,5,2',4',5'-hexachlorobiphenyl co-treated with PCB 180] results in increased expression of NEIL3 mRNA (PMID 25510870)
- [2,4,4'-trichlorobiphenyl co-treated with 2,5,2',5'-tetrachlorobiphenyl co-treated with 2,4,5,2',5'-pentachlorobiphenyl co-treated with 2,2',3',4,4',5-hexachlorobiphenyl co-treated with 2,4,5,2',4',5'-hexachlorobiphenyl co-treated with PCB 180] results in increased expression of NEK2 mRNA (PMID 25510870)
- [2,4,4'-trichlorobiphenyl co-treated with 2,5,2',5'-tetrachlorobiphenyl co-treated with 2,4,5,2',5'-pentachlorobiphenyl co-treated with 2,2',3',4,4',5-hexachlorobiphenyl co-treated with 2,4,5,2',4',5'-hexachlorobiphenyl co-treated with PCB 180] results in decreased expression of NELL2 mRNA (PMID 25510870)
- [2,4,4'-trichlorobiphenyl co-treated with 2,5,2',5'-tetrachlorobiphenyl co-treated with 2,4,5,2',5'-pentachlorobiphenyl co-treated with 2,2',3',4,4',5-hexachlorobiphenyl co-treated with 2,4,5,2',4',5'-hexachlorobiphenyl co-treated with PCB 180] results in decreased expression of NEURL1A mRNA (PMID 25510870)
- [2,4,4'-trichlorobiphenyl co-treated with 2,5,2',5'-tetrachlorobiphenyl co-treated with 2,4,5,2',5'-pentachlorobiphenyl co-treated with 2,2',3',4,4',5-hexachlorobiphenyl co-treated with 2,4,5,2',4',5'-hexachlorobiphenyl co-treated with PCB 180] results in increased expression of NEUROD4 mRNA (PMID 25510870)
- [2,4,4'-trichlorobiphenyl co-treated with 2,5,2',5'-tetrachlorobiphenyl co-treated with 2,4,5,2',5'-pentachlorobiphenyl co-treated with 2,2',3',4,4',5-hexachlorobiphenyl co-treated with 2,4,5,2',4',5'-hexachlorobiphenyl co-treated with PCB 180] results in increased expression of NFIB mRNA (PMID 25510870)
- [2,4,5,2',4',5'-hexachlorobiphenyl co-treated with PCB 180 co-treated with 2,4,5,2',5'-pentachlorobiphenyl] inhibits the reaction [Lipopolysaccharides results in increased degradation of NFKBIA protein] (PMID 26141388)
- [2,4,5,2',5'-pentachlorobiphenyl co-treated with 2,4,5,2',4',5'-hexachlorobiphenyl] inhibits the reaction [Lipopolysaccharides results in increased degradation of NFKBIA protein] (PMID 26141388)
- [2,4,5,2',5'-pentachlorobiphenyl co-treated with PCB 180] inhibits the reaction [Lipopolysaccharides results in increased degradation of NFKBIA protein] (PMID 26141388)
- [2,4,4'-trichlorobiphenyl co-treated with 2,5,2',5'-tetrachlorobiphenyl co-treated with 2,4,5,2',5'-pentachlorobiphenyl co-treated with 2,2',3',4,4',5-hexachlorobiphenyl co-treated with 2,4,5,2',4',5'-hexachlorobiphenyl co-treated with PCB 180] results in increased expression of NFYA mRNA (PMID 25510870)
- [2,4,4'-trichlorobiphenyl co-treated with 2,5,2',5'-tetrachlorobiphenyl co-treated with 2,4,5,2',5'-pentachlorobiphenyl co-treated with 2,2',3',4,4',5-hexachlorobiphenyl co-treated with 2,4,5,2',4',5'-hexachlorobiphenyl co-treated with PCB 180] results in increased expression of NFYB mRNA (PMID 25510870)
- [2,4,4'-trichlorobiphenyl co-treated with 2,5,2',5'-tetrachlorobiphenyl co-treated with 2,4,5,2',5'-pentachlorobiphenyl co-treated with 2,2',3',4,4',5-hexachlorobiphenyl co-treated with 2,4,5,2',4',5'-hexachlorobiphenyl co-treated with PCB 180] results in increased expression of NHLH1 mRNA (PMID 25510870)
- [2,4,4'-trichlorobiphenyl co-treated with 2,5,2',5'-tetrachlorobiphenyl co-treated with 2,4,5,2',5'-pentachlorobiphenyl co-treated with 2,2',3',4,4',5-hexachlorobiphenyl co-treated with 2,4,5,2',4',5'-hexachlorobiphenyl co-treated with PCB 180] results in increased expression of NHLH2 mRNA (PMID 25510870)
- [2,4,4'-trichlorobiphenyl co-treated with 2,5,2',5'-tetrachlorobiphenyl co-treated with 2,4,5,2',5'-pentachlorobiphenyl co-treated with 2,2',3',4,4',5-hexachlorobiphenyl co-treated with 2,4,5,2',4',5'-hexachlorobiphenyl co-treated with PCB 180] results in increased expression of NIBAN3 mRNA (PMID 25510870)
- [2,4,4'-trichlorobiphenyl co-treated with 2,5,2',5'-tetrachlorobiphenyl co-treated with 2,4,5,2',5'-pentachlorobiphenyl co-treated with 2,2',3',4,4',5-hexachlorobiphenyl co-treated with 2,4,5,2',4',5'-hexachlorobiphenyl co-treated with PCB 180] results in decreased expression of NKAIN2 mRNA (PMID 25510870)
- [2,4,4'-trichlorobiphenyl co-treated with 2,5,2',5'-tetrachlorobiphenyl co-treated with 2,4,5,2',5'-pentachlorobiphenyl co-treated with 2,2',3',4,4',5-hexachlorobiphenyl co-treated with 2,4,5,2',4',5'-hexachlorobiphenyl co-treated with PCB 180] results in increased expression of NKD1 mRNA (PMID 25510870)
- [2,4,4'-trichlorobiphenyl co-treated with 2,5,2',5'-tetrachlorobiphenyl co-treated with 2,4,5,2',5'-pentachlorobiphenyl co-treated with 2,2',3',4,4',5-hexachlorobiphenyl co-treated with 2,4,5,2',4',5'-hexachlorobiphenyl co-treated with PCB 180] results in decreased expression of NLRP2 mRNA (PMID 25510870)
- [2,4,4'-trichlorobiphenyl co-treated with 2,5,2',5'-tetrachlorobiphenyl co-treated with 2,4,5,2',5'-pentachlorobiphenyl co-treated with 2,2',3',4,4',5-hexachlorobiphenyl co-treated with 2,4,5,2',4',5'-hexachlorobiphenyl co-treated with PCB 180] results in increased expression of NLRP4E mRNA (PMID 25510870)
- [2,4,4'-trichlorobiphenyl co-treated with 2,5,2',5'-tetrachlorobiphenyl co-treated with 2,4,5,2',5'-pentachlorobiphenyl co-treated with 2,2',3',4,4',5-hexachlorobiphenyl co-treated with 2,4,5,2',4',5'-hexachlorobiphenyl co-treated with PCB 180] results in increased expression of NLRP5 mRNA (PMID 25510870)
- [2,4,4'-trichlorobiphenyl co-treated with 2,5,2',5'-tetrachlorobiphenyl co-treated with 2,4,5,2',5'-pentachlorobiphenyl co-treated with 2,2',3',4,4',5-hexachlorobiphenyl co-treated with 2,4,5,2',4',5'-hexachlorobiphenyl co-treated with PCB 180] results in decreased expression of NLRP9A mRNA (PMID 25510870)
- [2,4,4'-trichlorobiphenyl co-treated with 2,5,2',5'-tetrachlorobiphenyl co-treated with 2,4,5,2',5'-pentachlorobiphenyl co-treated with 2,2',3',4,4',5-hexachlorobiphenyl co-treated with 2,4,5,2',4',5'-hexachlorobiphenyl co-treated with PCB 180] results in decreased expression of NLRP9B mRNA (PMID 25510870)
- [2,4,4'-trichlorobiphenyl co-treated with 2,5,2',5'-tetrachlorobiphenyl co-treated with 2,4,5,2',5'-pentachlorobiphenyl co-treated with 2,2',3',4,4',5-hexachlorobiphenyl co-treated with 2,4,5,2',4',5'-hexachlorobiphenyl co-treated with PCB 180] results in increased expression of NME4 mRNA (PMID 25510870)
- [2,4,4'-trichlorobiphenyl co-treated with 2,5,2',5'-tetrachlorobiphenyl co-treated with 2,4,5,2',5'-pentachlorobiphenyl co-treated with 2,2',3',4,4',5-hexachlorobiphenyl co-treated with 2,4,5,2',4',5'-hexachlorobiphenyl co-treated with PCB 180] results in decreased expression of NMNAT2 mRNA (PMID 25510870)
- [2,4,4'-trichlorobiphenyl co-treated with 2,5,2',5'-tetrachlorobiphenyl co-treated with 2,4,5,2',5'-pentachlorobiphenyl co-treated with 2,2',3',4,4',5-hexachlorobiphenyl co-treated with 2,4,5,2',4',5'-hexachlorobiphenyl co-treated with PCB 180] results in decreased expression of NMS mRNA (PMID 25510870)
- [2,4,4'-trichlorobiphenyl co-treated with 2,5,2',5'-tetrachlorobiphenyl co-treated with 2,4,5,2',5'-pentachlorobiphenyl co-treated with 2,2',3',4,4',5-hexachlorobiphenyl co-treated with 2,4,5,2',4',5'-hexachlorobiphenyl co-treated with PCB 180] results in increased expression of NNT mRNA (PMID 25510870)
- [2,4,4'-trichlorobiphenyl co-treated with 2,5,2',5'-tetrachlorobiphenyl co-treated with 2,4,5,2',5'-pentachlorobiphenyl co-treated with 2,2',3',4,4',5-hexachlorobiphenyl co-treated with 2,4,5,2',4',5'-hexachlorobiphenyl co-treated with PCB 180] results in increased expression of NOL4 mRNA (PMID 25510870)
- [2,4,4'-trichlorobiphenyl co-treated with 2,5,2',5'-tetrachlorobiphenyl co-treated with 2,4,5,2',5'-pentachlorobiphenyl co-treated with 2,2',3',4,4',5-hexachlorobiphenyl co-treated with 2,4,5,2',4',5'-hexachlorobiphenyl co-treated with PCB 180] results in increased expression of NOP58 mRNA (PMID 25510870)
- [2,4,5,2',5'-pentachlorobiphenyl co-treated with 2,4,5,2',4',5'-hexachlorobiphenyl co-treated with PCB 180] inhibits the reaction [Lipopolysaccharides results in increased expression of NOS2 protein] (PMID 26141388)
- [2,4,5,2',5'-pentachlorobiphenyl co-treated with 2,4,5,2',4',5'-hexachlorobiphenyl] inhibits the reaction [Lipopolysaccharides results in increased expression of NOS2 protein] (PMID 26141388)
- [2,4,5,2',5'-pentachlorobiphenyl co-treated with PCB 180] inhibits the reaction [Lipopolysaccharides results in increased expression of NOS2 protein] (PMID 26141388)
- [2,4,4'-trichlorobiphenyl co-treated with 2,5,2',5'-tetrachlorobiphenyl co-treated with 2,4,5,2',5'-pentachlorobiphenyl co-treated with 2,2',3',4,4',5-hexachlorobiphenyl co-treated with 2,4,5,2',4',5'-hexachlorobiphenyl co-treated with PCB 180] results in increased expression of NOVA1 mRNA (PMID 25510870)
- [2,4,4'-trichlorobiphenyl co-treated with 2,5,2',5'-tetrachlorobiphenyl co-treated with 2,4,5,2',5'-pentachlorobiphenyl co-treated with 2,2',3',4,4',5-hexachlorobiphenyl co-treated with 2,4,5,2',4',5'-hexachlorobiphenyl co-treated with PCB 180] results in decreased expression of NPTX1 mRNA (PMID 25510870)
- [2,4,4'-trichlorobiphenyl co-treated with 2,5,2',5'-tetrachlorobiphenyl co-treated with 2,4,5,2',5'-pentachlorobiphenyl co-treated with 2,2',3',4,4',5-hexachlorobiphenyl co-treated with 2,4,5,2',4',5'-hexachlorobiphenyl co-treated with PCB 180] results in decreased expression of NPY4R mRNA (PMID 25510870)
- [2,4,4'-trichlorobiphenyl co-treated with 2,5,2',5'-tetrachlorobiphenyl co-treated with 2,4,5,2',5'-pentachlorobiphenyl co-treated with 2,2',3',4,4',5-hexachlorobiphenyl co-treated with 2,4,5,2',4',5'-hexachlorobiphenyl co-treated with PCB 180] results in decreased expression of NPY4R protein (PMID 25510870)
- [2,4,4'-trichlorobiphenyl co-treated with 2,5,2',5'-tetrachlorobiphenyl co-treated with 2,4,5,2',5'-pentachlorobiphenyl co-treated with 2,2',3',4,4',5-hexachlorobiphenyl co-treated with 2,4,5,2',4',5'-hexachlorobiphenyl co-treated with PCB 180] results in decreased expression of NR3C2 mRNA (PMID 25510870)
- [2,4,4'-trichlorobiphenyl co-treated with 2,5,2',5'-tetrachlorobiphenyl co-treated with 2,4,5,2',5'-pentachlorobiphenyl co-treated with 2,2',3',4,4',5-hexachlorobiphenyl co-treated with 2,4,5,2',4',5'-hexachlorobiphenyl co-treated with PCB 180] results in increased expression of NR4A2 mRNA (PMID 25510870)
- [2,4,4'-trichlorobiphenyl co-treated with 2,5,2',5'-tetrachlorobiphenyl co-treated with 2,4,5,2',5'-pentachlorobiphenyl co-treated with 2,2',3',4,4',5-hexachlorobiphenyl co-treated with 2,4,5,2',4',5'-hexachlorobiphenyl co-treated with PCB 180] results in decreased expression of NRG3 mRNA (PMID 25510870)
- [2,4,4'-trichlorobiphenyl co-treated with 2,5,2',5'-tetrachlorobiphenyl co-treated with 2,4,5,2',5'-pentachlorobiphenyl co-treated with 2,2',3',4,4',5-hexachlorobiphenyl co-treated with 2,4,5,2',4',5'-hexachlorobiphenyl co-treated with PCB 180] results in decreased expression of NRK mRNA (PMID 25510870)
- [2,4,4'-trichlorobiphenyl co-treated with 2,5,2',5'-tetrachlorobiphenyl co-treated with 2,4,5,2',5'-pentachlorobiphenyl co-treated with 2,2',3',4,4',5-hexachlorobiphenyl co-treated with 2,4,5,2',4',5'-hexachlorobiphenyl co-treated with PCB 180] results in decreased expression of NRXN3 mRNA (PMID 25510870)
- [2,4,4'-trichlorobiphenyl co-treated with 2,5,2',5'-tetrachlorobiphenyl co-treated with 2,4,5,2',5'-pentachlorobiphenyl co-treated with 2,2',3',4,4',5-hexachlorobiphenyl co-treated with 2,4,5,2',4',5'-hexachlorobiphenyl co-treated with PCB 180] results in increased expression of NSD2 mRNA (PMID 25510870)
- [2,4,4'-trichlorobiphenyl co-treated with 2,5,2',5'-tetrachlorobiphenyl co-treated with 2,4,5,2',5'-pentachlorobiphenyl co-treated with 2,2',3',4,4',5-hexachlorobiphenyl co-treated with 2,4,5,2',4',5'-hexachlorobiphenyl co-treated with PCB 180] results in increased expression of NSF mRNA (PMID 25510870)
- [2,4,4'-trichlorobiphenyl co-treated with 2,5,2',5'-tetrachlorobiphenyl co-treated with 2,4,5,2',5'-pentachlorobiphenyl co-treated with 2,2',3',4,4',5-hexachlorobiphenyl co-treated with 2,4,5,2',4',5'-hexachlorobiphenyl co-treated with PCB 180] results in increased expression of NSL1 mRNA (PMID 25510870)
- [2,4,4'-trichlorobiphenyl co-treated with 2,5,2',5'-tetrachlorobiphenyl co-treated with 2,4,5,2',5'-pentachlorobiphenyl co-treated with 2,2',3',4,4',5-hexachlorobiphenyl co-treated with 2,4,5,2',4',5'-hexachlorobiphenyl co-treated with PCB 180] results in decreased expression of NTM mRNA (PMID 25510870)
- [2,4,4'-trichlorobiphenyl co-treated with 2,5,2',5'-tetrachlorobiphenyl co-treated with 2,4,5,2',5'-pentachlorobiphenyl co-treated with 2,2',3',4,4',5-hexachlorobiphenyl co-treated with 2,4,5,2',4',5'-hexachlorobiphenyl co-treated with PCB 180] results in decreased expression of NTSR1 mRNA (PMID 25510870)
- [2,4,4'-trichlorobiphenyl co-treated with 2,5,2',5'-tetrachlorobiphenyl co-treated with 2,4,5,2',5'-pentachlorobiphenyl co-treated with 2,2',3',4,4',5-hexachlorobiphenyl co-treated with 2,4,5,2',4',5'-hexachlorobiphenyl co-treated with PCB 180] results in increased expression of NUF2 mRNA (PMID 25510870)
- [2,4,4'-trichlorobiphenyl co-treated with 2,5,2',5'-tetrachlorobiphenyl co-treated with 2,4,5,2',5'-pentachlorobiphenyl co-treated with 2,2',3',4,4',5-hexachlorobiphenyl co-treated with 2,4,5,2',4',5'-hexachlorobiphenyl co-treated with PCB 180] results in increased expression of NUP155 mRNA (PMID 25510870)
- [2,4,4'-trichlorobiphenyl co-treated with 2,5,2',5'-tetrachlorobiphenyl co-treated with 2,4,5,2',5'-pentachlorobiphenyl co-treated with 2,2',3',4,4',5-hexachlorobiphenyl co-treated with 2,4,5,2',4',5'-hexachlorobiphenyl co-treated with PCB 180] results in increased expression of NUP205 mRNA (PMID 25510870)
- [2,4,4'-trichlorobiphenyl co-treated with 2,5,2',5'-tetrachlorobiphenyl co-treated with 2,4,5,2',5'-pentachlorobiphenyl co-treated with 2,2',3',4,4',5-hexachlorobiphenyl co-treated with 2,4,5,2',4',5'-hexachlorobiphenyl co-treated with PCB 180] results in increased expression of NUP37 mRNA (PMID 25510870)
- [2,4,4'-trichlorobiphenyl co-treated with 2,5,2',5'-tetrachlorobiphenyl co-treated with 2,4,5,2',5'-pentachlorobiphenyl co-treated with 2,2',3',4,4',5-hexachlorobiphenyl co-treated with 2,4,5,2',4',5'-hexachlorobiphenyl co-treated with PCB 180] results in decreased expression of NUP93 mRNA (PMID 25510870)
- [2,4,4'-trichlorobiphenyl co-treated with 2,5,2',5'-tetrachlorobiphenyl co-treated with 2,4,5,2',5'-pentachlorobiphenyl co-treated with 2,2',3',4,4',5-hexachlorobiphenyl co-treated with 2,4,5,2',4',5'-hexachlorobiphenyl co-treated with PCB 180] results in decreased expression of NUPR2 mRNA (PMID 25510870)
- [2,4,4'-trichlorobiphenyl co-treated with 2,5,2',5'-tetrachlorobiphenyl co-treated with 2,4,5,2',5'-pentachlorobiphenyl co-treated with 2,2',3',4,4',5-hexachlorobiphenyl co-treated with 2,4,5,2',4',5'-hexachlorobiphenyl co-treated with PCB 180] results in increased expression of NUSAP1 mRNA (PMID 25510870)
- [2,4,4'-trichlorobiphenyl co-treated with 2,5,2',5'-tetrachlorobiphenyl co-treated with 2,4,5,2',5'-pentachlorobiphenyl co-treated with 2,2',3',4,4',5-hexachlorobiphenyl co-treated with 2,4,5,2',4',5'-hexachlorobiphenyl co-treated with PCB 180] results in decreased expression of NWD2 mRNA (PMID 25510870)
- [2,4,4'-trichlorobiphenyl co-treated with 2,5,2',5'-tetrachlorobiphenyl co-treated with 2,4,5,2',5'-pentachlorobiphenyl co-treated with 2,2',3',4,4',5-hexachlorobiphenyl co-treated with 2,4,5,2',4',5'-hexachlorobiphenyl co-treated with PCB 180] results in decreased expression of NXNL1 mRNA (PMID 25510870)
- [2,4,4'-trichlorobiphenyl co-treated with 2,5,2',5'-tetrachlorobiphenyl co-treated with 2,4,5,2',5'-pentachlorobiphenyl co-treated with 2,2',3',4,4',5-hexachlorobiphenyl co-treated with 2,4,5,2',4',5'-hexachlorobiphenyl co-treated with PCB 180] results in increased expression of NYAP2 mRNA (PMID 25510870)
- [2,4,4'-trichlorobiphenyl co-treated with 2,5,2',5'-tetrachlorobiphenyl co-treated with 2,4,5,2',5'-pentachlorobiphenyl co-treated with 2,2',3',4,4',5-hexachlorobiphenyl co-treated with 2,4,5,2',4',5'-hexachlorobiphenyl co-treated with PCB 180] results in increased expression of OBI1 mRNA (PMID 25510870)
- [2,4,4'-trichlorobiphenyl co-treated with 2,5,2',5'-tetrachlorobiphenyl co-treated with 2,4,5,2',5'-pentachlorobiphenyl co-treated with 2,2',3',4,4',5-hexachlorobiphenyl co-treated with 2,4,5,2',4',5'-hexachlorobiphenyl co-treated with PCB 180] results in increased expression of OBOX6 mRNA (PMID 25510870)
- [2,4,4'-trichlorobiphenyl co-treated with 2,5,2',5'-tetrachlorobiphenyl co-treated with 2,4,5,2',5'-pentachlorobiphenyl co-treated with 2,2',3',4,4',5-hexachlorobiphenyl co-treated with 2,4,5,2',4',5'-hexachlorobiphenyl co-treated with PCB 180] results in decreased expression of OGDHL mRNA (PMID 25510870)
- [2,4,4'-trichlorobiphenyl co-treated with 2,5,2',5'-tetrachlorobiphenyl co-treated with 2,4,5,2',5'-pentachlorobiphenyl co-treated with 2,2',3',4,4',5-hexachlorobiphenyl co-treated with 2,4,5,2',4',5'-hexachlorobiphenyl co-treated with PCB 180] results in increased expression of OGT mRNA (PMID 25510870)
- [2,4,4'-trichlorobiphenyl co-treated with 2,5,2',5'-tetrachlorobiphenyl co-treated with 2,4,5,2',5'-pentachlorobiphenyl co-treated with 2,2',3',4,4',5-hexachlorobiphenyl co-treated with 2,4,5,2',4',5'-hexachlorobiphenyl co-treated with PCB 180] results in increased expression of OIP5 mRNA (PMID 25510870)
- [2,4,4'-trichlorobiphenyl co-treated with 2,5,2',5'-tetrachlorobiphenyl co-treated with 2,4,5,2',5'-pentachlorobiphenyl co-treated with 2,2',3',4,4',5-hexachlorobiphenyl co-treated with 2,4,5,2',4',5'-hexachlorobiphenyl co-treated with PCB 180] results in decreased expression of OLFML3 mRNA (PMID 25510870)
- [2,4,4'-trichlorobiphenyl co-treated with 2,5,2',5'-tetrachlorobiphenyl co-treated with 2,4,5,2',5'-pentachlorobiphenyl co-treated with 2,2',3',4,4',5-hexachlorobiphenyl co-treated with 2,4,5,2',4',5'-hexachlorobiphenyl co-treated with PCB 180] results in increased expression of OLIG3 mRNA (PMID 25510870)
- [2,4,4'-trichlorobiphenyl co-treated with 2,5,2',5'-tetrachlorobiphenyl co-treated with 2,4,5,2',5'-pentachlorobiphenyl co-treated with 2,2',3',4,4',5-hexachlorobiphenyl co-treated with 2,4,5,2',4',5'-hexachlorobiphenyl co-treated with PCB 180] results in decreased expression of OMG mRNA (PMID 25510870)
- [2,4,4'-trichlorobiphenyl co-treated with 2,5,2',5'-tetrachlorobiphenyl co-treated with 2,4,5,2',5'-pentachlorobiphenyl co-treated with 2,2',3',4,4',5-hexachlorobiphenyl co-treated with 2,4,5,2',4',5'-hexachlorobiphenyl co-treated with PCB 180] results in decreased expression of OPCML mRNA (PMID 25510870)
- [2,4,4'-trichlorobiphenyl co-treated with 2,5,2',5'-tetrachlorobiphenyl co-treated with 2,4,5,2',5'-pentachlorobiphenyl co-treated with 2,2',3',4,4',5-hexachlorobiphenyl co-treated with 2,4,5,2',4',5'-hexachlorobiphenyl co-treated with PCB 180] results in decreased expression of OPRM1 mRNA (PMID 25510870)
- [2,4,4'-trichlorobiphenyl co-treated with 2,5,2',5'-tetrachlorobiphenyl co-treated with 2,4,5,2',5'-pentachlorobiphenyl co-treated with 2,2',3',4,4',5-hexachlorobiphenyl co-treated with 2,4,5,2',4',5'-hexachlorobiphenyl co-treated with PCB 180] results in decreased expression of OR10AD1C mRNA (PMID 25510870)
- [2,4,4'-trichlorobiphenyl co-treated with 2,5,2',5'-tetrachlorobiphenyl co-treated with 2,4,5,2',5'-pentachlorobiphenyl co-treated with 2,2',3',4,4',5-hexachlorobiphenyl co-treated with 2,4,5,2',4',5'-hexachlorobiphenyl co-treated with PCB 180] results in decreased expression of OR10AK12 mRNA (PMID 25510870)
- [2,4,4'-trichlorobiphenyl co-treated with 2,5,2',5'-tetrachlorobiphenyl co-treated with 2,4,5,2',5'-pentachlorobiphenyl co-treated with 2,2',3',4,4',5-hexachlorobiphenyl co-treated with 2,4,5,2',4',5'-hexachlorobiphenyl co-treated with PCB 180] results in decreased expression of OR10AK7 mRNA (PMID 25510870)
- [2,4,4'-trichlorobiphenyl co-treated with 2,5,2',5'-tetrachlorobiphenyl co-treated with 2,4,5,2',5'-pentachlorobiphenyl co-treated with 2,2',3',4,4',5-hexachlorobiphenyl co-treated with 2,4,5,2',4',5'-hexachlorobiphenyl co-treated with PCB 180] results in decreased expression of OR10C1 mRNA (PMID 25510870)
- [2,4,4'-trichlorobiphenyl co-treated with 2,5,2',5'-tetrachlorobiphenyl co-treated with 2,4,5,2',5'-pentachlorobiphenyl co-treated with 2,2',3',4,4',5-hexachlorobiphenyl co-treated with 2,4,5,2',4',5'-hexachlorobiphenyl co-treated with PCB 180] results in decreased expression of OR10S1 mRNA (PMID 25510870)
- [2,4,4'-trichlorobiphenyl co-treated with 2,5,2',5'-tetrachlorobiphenyl co-treated with 2,4,5,2',5'-pentachlorobiphenyl co-treated with 2,2',3',4,4',5-hexachlorobiphenyl co-treated with 2,4,5,2',4',5'-hexachlorobiphenyl co-treated with PCB 180] results in decreased expression of OR13A27 mRNA (PMID 25510870)
